Microbial pathways for CH4 utilization
Biological conversion of methane to organic molecules: towards a low-carbon bioeconomy. Jinyi Qian, et al. Natl Sci Rev. 2026 Jan;13(2). PMC12857221, F3

Microbial pathways for CH4 utilization. (a) Methane oxidation pathway; (b) the RuMP cycle; (c) the serine cycle; (d) the CBB cycle. The red balls represent CH4, the green balls represent CO2, and the blue balls represent intermediate metabolites
